Caption: Biosynthesis of Andrastin A: (a) Andrastin A biosynthetic gene cluster in P. roqueforti. The pseudogene is indicated as a black box; (b) Proposed biosynthetic pathway for Andrastin A in P. chrysogenum. Likely, this pathway is similar in P. roqueforti. DMOA (3,5-dimethylorsellinic acid). Adapted from [,].
Paper: Secondary Metabolites Produced by the Blue-Cheese Ripening Mold Penicillium roqueforti; Biosynthesis and Regulation Mechanisms. Renato Chávez, et al. J Fungi (Basel). 2023 Apr;9(4):459. PMC10144355, F6
Pathway figure: Secondary Metabolites Produced by the Blue-Cheese Ripening Mold Penicillium roqueforti; Biosynthesis and Regulation Mechanisms
